Organism: Desulfitobacterium hafniense (strain DSM 10664 / DCB-2)

Sub-pathway: acetyl-CoA from acetate
Step 1 of 2: Acetate kinase, gene ackA (Dhaf_3826), UniProt B8FRT2, EC 2.7.2.1
  acetate + ATP = acetyl phosphate + ADP [RHEA:11352]
  Cofactors: Mg(2+), Mn(2+)
  Location: Cytoplasm
  Function: Catalyzes the formation of acetyl phosphate from acetate and ATP. Can also catalyze the reverse reaction.
  Evidence for the pathway: by sequence model

Pathway: acetyl-CoA biosynthesis (metabolic intermediate biosynthesis) in Desulfitobacterium hafniense (strain DSM 10664 / DCB-2).
